# FMN regulon

Organism: Lactobacillus helveticus DPC 4571
Source: RegPrecise 3
Regulator type: RNA regulatory element
Size: 1 genes in 1 operons
Method: comparative genomics reconstruction; positions are relative to the first gene's start codon

Regulated operons:
- ribU. Element: GTTGTCTTCAAGGCA... at -193 (score 87.1). Genes: ribU (lhv_1057): Substrate-specific component RibU of riboflavin ECF transporter.

Biological process: Riboflavin biosynthesis
Effector: Flavin mononucleotide
Regulator family: RF00050
Regulog: FMN - Lactobacillaceae
